Laser Microdissection-Based Tissue-Specific Transcriptome Analysis Reveals a Novel Regulatory Network of Genes Involved in Heat-Induced Grain Chalk in Rice Endosperm
Laser Microdissection-Based Tissue-Specific Transcriptome Analysis Reveals a Novel Regulatory Network of Genes Involved in Heat-Induced Grain Chalk in Rice Endosperm. Tsutomu Ishimaru, et al. Plant Cell Physiol. 2019 Mar;60(3):626-642. PMC6400107

Mapman pathway overview of cellular response and stress pathway of modules up-regulated under heat stress (M1 and M2) and modules down-regulated under heat stress (M3–M5). logFC + 2 blue, up-regulated under stress treatment; logFC – 2 red, down-regulated under stress treatment.

Text mining of the figure suggests these Homo sapiens genes: ERF, MAPK8, MAPK11, MAPK14, MAPK3, MSC, TNFSF14, MAPK13, MAPK1, CCL7, MYB, MAPK12, MAPK10, MAPK9
